A drug

Properties:
Formula: CH2N2
Exact mass: 42.0218
Mol weight: 42.04

Efficacy:
Antialcohol dependence, Aldehyde dehydrogenase inhibitor

Targets:
ALDH

Pathways of the targets:
Glycolysis / Gluconeogenesis (hsa00010)
Fatty acid degradation (hsa00071)
Pyruvate metabolism (hsa00620)

The drug described above: Cyanamide (JP19)
KEGG drug D00123

Classification:
Therapeutic category of drugs in Japan > 3  Agents affecting metabolism > 39  Other agents affecting metabolism > 393  Habitual intoxication agents > 3932  Cyanamides
Target-based classification of drugs > Enzymes > Oxidoreductases (EC1) > Dehydrogenases > ALDH
Drugs listed in the Japanese Pharmacopoeia > Chemicals

Comment:
Same as: C01566
Therapeutic category: 3932
Product: D00123<JP>

Cross-references:
CAS: 420-04-2
PubChem: 7847191
ChEBI: 16698
PDB-CCD: CNN[PDBj]
LigandBox: D00123
J-GLOBAL: J2.584D
